MNXR136085: ATP adenylyltransferase

Reaction: GTP (MNXM1103553) + ADP (MNXM40333) = P1-(5'-adenosyl),P4-(5'-guanosyl) tetraphosphate (MNXM737707) + phosphate (MNXM9)
Not balanced or not checked.
Compounds:
- GTP (MNXM1103553; chebi:37565), C10H12N5O14P3, charge -4, SMILES NC1=NC2=C(N=CN2[C@@H]2O[C@H](COP(=O)([O-])OP(=O)([O-])OP(=O)([O-])[O-])[C@@H](O)[C@H]2O)C(=O)N1
- ADP (MNXM40333; chebi:456216), C10H12N5O10P2, charge -3, SMILES NC1=NC=NC2=C1N=CN2[C@@H]1O[C@H](COP(=O)([O-])OP(=O)([O-])[O-])[C@@H](O)[C@H]1O
- P1-(5'-adenosyl),P4-(5'-guanosyl) tetraphosphate (MNXM737707; seedM:cpd15218)
- phosphate (MNXM9; chebi:43474), HO4P, charge -2, SMILES [H]OP(=O)([O-])[O-]

The same reaction in each source database:
- ModelSEED rxn09565 (ATP adenylyltransferase; ATPATF2): ADP + GTP = Phosphate + H+ + P1-(5'-adenosyl),P4-(5'-guanosyl) tetraphosphate
